Role of heat shock protein 27 (HSP27) in different cellular apoptotic processes
Targeting Heat Shock Protein 27 in Cancer: A Druggable Target for Cancer Treatment?. Seul-Ki Choi, et al. Cancers (Basel). 2019 Aug;11(8):1195. PMC6721579, Figure 4

Role of heat shock protein 27 (HSP27) in different cellular apoptotic processes. HSP27 inhibits apoptosis by integrating with different signaling pathways, including the extrinsic and intrinsic apoptosis pathway. HSP27 inhibits Bcl-2-associated X protein (BAX) by directly binding to death domain associated protein (DAXX) or apoptosis signal-regulating kinase-1 (Ask-1) to inhibit its function, which enhances AKT activity inhibiting BH3 interacting-domain death agonist (BID) or protein kinase C delta type (PKC δ) function. HSP27 inhibits caspase 3, which directly functions in cellular apoptosis. HSP27 contributes to cell survival.

Possible Homo sapiens genes, matched automatically to the figure's text: FADD, DAXX, BID, BAX
